KLB
Organism: Homo sapiens
Protein name: Beta-klotho

Receptors in cell-cell communication lists:
1. FGFR1 (Fibroblast growth factor receptor 1): listed by OmniPath ligrecextra; stimulation; PMID 26272615, 29648978, 17623664, 19059246
2. FGFR2 (Fibroblast growth factor receptor 2): listed by OmniPath ligrecextra; stimulation
3. FGFR3 (Fibroblast growth factor receptor 3): listed by OmniPath ligrecextra; stimulation
4. FGFR4 (Fibroblast growth factor receptor 4): listed by OmniPath ligrecextra; stimulation